A KEGG ortholog group

Diseases:
- Congenital myasthenic syndrome (H00770)

Functional classification:
- KEGG Orthology (KO) > Brite Hierarchies > Protein families: genetic information processing > Membrane trafficking
- Membrane trafficking > Exocytosis > Calcium ion-dependent exocytosis > Synaptotagmins

The ortholog described above: synaptotagmin-2
KEGG ortholog K19902
Symbol: SYT2

Genes in model organisms:
- Homo sapiens (human): SYT2
- Mus musculus (house mouse): Syt2
- Rattus norvegicus (rat): Syt2
- Danio rerio (zebrafish): syt19, syt2b, syt2a

Cross-references:
- GO: 0019905 0005544

References:
- Baram D et al. Synaptotagmin II negatively regulates Ca2+-triggered exocytosis of lysosomes in mast cells. J Exp Med 189:1649-58 (1999) doi:10.1084/jem.189.10.1649
